Relations of Homo sapiens SESN2 in PhosphoSitePlus, through Pathway Commons

SESN2 has its phosphorylation controlled by ULK1 [PMID 32854424].